Arabidopsis thaliana: enzymatic reactions outside pathways, EC 6.2

Source: AraCyc

Reactions:
- sinapate + coenzyme A + ATP => sinapoyl-CoA + AMP + diphosphate (EC 6.2.1.12; RXN-10919)
   enzyme: sinapate coenzyme A ligase, encoded by 4CL5 (AT3G21230.1); evidence: experimental, PMID 14769935, 16099486
   enzyme: 4-coumarate-CoA ligase, encoded by 4CL5 (AT3G21230.1); evidence: computational
- a carboxylate + coenzyme A + ATP => an acyl-CoA + AMP + diphosphate (EC 6.2.1.2; BUTYRATE--COA-LIGASE-RXN)
   enzyme: butyrate-CoA ligase, encoded by AT3G06460.1, AT1G20560.1, AT3G16910.1, AT1G66120.1; evidence: computational
- a long-chain fatty acid + a soluble [acyl-carrier protein] + ATP => a long-chain acyl-[acyl-carrier protein] + AMP + diphosphate (EC 6.2.1.20; ACYLACPSYNTH-RXN)
   enzyme: acyl-ACP synthetase, encoded by AT4G14070.1; evidence: experimental, PMID 16262711
   enzyme: long-chain-fatty-acid-[acyl-carrier-protein] ligase, encoded by AT3G23790.1; evidence: computational
- a soluble [acyl-carrier protein] + octanoate + ATP => an octanoyl-[acp] + AMP + diphosphate (EC 6.2.1.47; RXN-5741)
   enzyme: long-chain-fatty-acid-[acyl-carrier-protein] ligase, encoded by AT3G23790.1; evidence: computational
   enzyme: acyl-ACP synthetase, encoded by AT4G14070.1; evidence: experimental, PMID 16262711
- coenzyme A + an ω-hydroxy long-chain fatty acid + ATP => an ω-hydroxy long-chain fatty acyl-CoA + diphosphate + AMP (EC 6.2.1; RXN-12185)
   enzyme: fatty acyl-CoA synthetase, encoded by ACOS5 (AT1G62940.1); evidence: experimental, PMID 19218397. Note: ACOS5 (At1g62940) encodes a fatty acyl-CoA synthetase. Mutant plants are severely compromised in pollen wall formation. In vitro substrate competition assay indicated that ACOS5 is a medium- to long-chain fatty acyl-CoA synthetase with a preference for substituted fatty acids carrying a hydroxyl group at position C8 to C16.   Among the saturated fatty acids, ACOS5 showed clear preference for those of medium-chain length (C10 to C14), which competed nearly as well as oleic acid, whereas fatty acids of longer or shorter chain length competed less efficiently.   Among the hydroxy-octanoic acids, 8-hydroxy octanoic acid (8OH-C8) competed better than oleic acid whereas 2OH-C8 and 3OH-C8 were inactive.   Among the long-chain hydroxy fatty acids tested, 12OH-C18 and 16OH-C16 were the most efficient competitors, the latter exceeding the apparent effectiveness of oleic acid, whereas medium-chain hydroxy fatty acids (10OH-C10 and 12OH-C12) were again less active.
- linoleate + coenzyme A + ATP => linoleoyl-CoA + diphosphate + AMP (EC 6.2.1.3; RXN-9673)
   enzyme: long-chain-fatty-acid-CoA ligase, encoded by AT2G04350.1, AT4G23850.1, AT1G49430.1, AT5G27600.1, AT4G11030.1, AT1G77590.1, AT1G64400.1, AT3G05970.1, AT2G47240.1; evidence: experimental, PMID 12177484
   enzyme: acyl-CoA synthetase, encoded by AT2G47245.1; evidence: computational
